Pathway figure: Hypothesized model for the signal pathway involved in the ChREBP-induced lipogenesis and fibrosis in mesangial cells under high glucose
Paper: High Glucose-induced O-GlcNAcylated Carbohydrate Response Element-binding Protein (ChREBP) Mediates Mesangial Cell Lipogenesis and Fibrosis. Min-Jung Park, et al. J Biol Chem. 2014 May 9;289(19):13519-13530. PMC4036358, FIGURE 9
Candidate Homo sapiens genes, from OCR of the figure and alias matching: VEGFC, FAS, VEGFD, VEGFB, HIF1A, ACACB, ACACA, VEGFA, MLXIPL, PGF

Caption: The hypothesized model for the signal pathway involved in the ChREBP-induced lipogenesis and fibrosis in mesangial cells under high glucose. In mesangial cells, high glucose-induced ChREBP O-GlcNAcylation enhanced the ChREBP level, transcriptional activity, stability, and nuclear localization. This, in turn, triggered its target protein signaling, especially that of lipogenic proteins and fibrosis-inducing proteins, which may render mesangial cells susceptible to hyperglycemia.
